A KEGG ortholog group

[Reactions catalysed]
5-Carboxymethyl-2-hydroxymuconate <=> 5-Carboxy-2-oxohept-3-enedioate (R04379)
4-Carboxy-2-oxo-3-hexenedioate <=> (1E,3E)-4-Hydroxybuta-1,3-diene-1,2,4-tricarboxylate (R04482)

[Pathways]
Tyrosine metabolism (map00350)
Metabolic pathways (map01100)
Microbial metabolism in diverse environments (map01120)
Degradation of aromatic compounds (map01220)

[Modules]
Homoprotocatechuate degradation, homoprotocatechuate => 2-oxohept-3-enedioate (M00533)

[Functional classification]
Enzymes > 5. Isomerases > 5.3  Intramolecular oxidoreductases > 5.3.3  Transposing C=C bonds > 5.3.3.10  5-carboxymethyl-2-hydroxymuconate Delta-isomerase

The ortholog described above: 5-carboxymethyl-2-hydroxymuconate isomerase
KEGG ortholog K01826
Symbol: hpaF, hpcD
EC: 5.3.3.10

[Genes in model organisms]
Pseudomonas aeruginosa PAO1: PA1966, hpcD

[Cross-references]
COG: COG3232
GO: 0008704

[References]
Roper DI and Cooper RA. Purification, some properties and nucleotide sequence of 5-carboxymethyl-2-hydroxymuconate isomerase of Escherichia coli C. FEBS Lett 266:63-6 (1990) PMID:2194841
